MNXR150235: acetyl-CoA:N-hydroxyarylamine O-acetyltransferase

Reaction: acetyl-CoA + N-Hydroxyarylamine = CoA + N-Acetoxyarylamine
Not balanced or not checked.
EC numbers: 2.3.1.118 (N-hydroxyarylamine O-acetyltransferase)

The same reaction in each source database:
- KEGG R08386 (acetyl-CoA:N-hydroxyarylamine O-acetyltransferase): Acetyl-CoA + N-Hydroxyarylamine <=> CoA + N-Acetoxyarylamine
